Relations of Homo sapiens ST6GALNAC2 in Recon X, through Pathway Commons
These relations were computed from reaction records, so a cited paper may support only one of the underlying steps.

ST6GALNAC2 catalyses a step that follows the step catalysed by B3GNT3; SLC35A1 [PMID 9010752, 9644260, 10536037, 10742600, 11062056, 12668675 and 3 more]; ST3GAL2 [PMID 9266697]; ST6GALNAC3; ST6GALNAC5; ST6GALNAC6.
ST6GALNAC2 catalyses a step that precedes the step catalysed by B3GNT3; CHPT1 [PMID 10191259, 12221122]; SLC35A1 [PMID 9010752, 9644260, 10536037, 10742600, 11062056, 12668675 and 3 more]; ST8SIA5 [PMID 9199191].
ST6GALNAC2 controls consumption of CMP-N-acetyl-beta-neuraminate(2-) [PMID 10536037, 10742600, 11062056, 12668675, 16474139, 17123352]; alpha-N-acetylneuraminosyl-(2->3)-beta-D-galactosyl-(1->3)-N-acetyl-beta-D-galactosaminyl-(1->4)-[alpha-N-acetylneuraminosyl-(2->3)]-beta-D-galactosyl-(1->4)-beta-D-glucosyl-(1<->1')-N-acylsphingosine(2-); alpha-Neu5Ac-(2->3)-beta-D-Gal-(1->3)-[alpha-Neu5Ac-(2->6)]-beta-D-GalNAc-(1->4)-[alpha-Neu5Ac-(2->3)]-beta-D-Gal-(1->4)-beta-D-Glc-(1<->1')-Cer; alpha-Neup5Ac-(2->3)-beta-D-Galp-(1->3)-beta-D-GalpNAc-(1->4)-[alpha-Neup5Ac-(2->8)-alpha-Neup5Ac-(2->8)-alpha-Neup5Ac-(2->3)]-beta-D-Galp-(1->4)-beta-D-Glcp-(1<->1')-Cer; beta-D-Gal-(1->3)-[alpha-Neu5Ac-(2->6)]-D-GalNAc-(1->4)-beta-D-Gal-(1->4)-beta-D-Glc-(1<->1')-Cer; beta-Gal-(1->3)-beta-GalNAc-(1->4)-[alpha-Neu5Ac-(2->8)-alpha-Neu5Ac-(2->8)-alpha-Neu5Ac-(2->3)]-beta-Gal-(1->4)-beta-Glc-(1<->1')-Cer; ganciclovir.
ST6GALNAC2 controls production of alpha-Neu5Ac-(2->3)-beta-D-Gal-(1->3)-[alpha-Neu5Ac-(2->6)]-beta-D-GalNAc-(1->4)-[alpha-Neu5Ac-(2->3)]-beta-D-Gal-(1->4)-beta-D-Glc-(1<->1')-Cer; alpha-Neu5Ac-(2->3)-beta-D-Gal-(1->3)-[alpha-Neu5Ac-(2->6)]-beta-D-GalNAc-(1->4)-[alpha-Neu5Ac-(2->8)-alpha-Neu5Ac-(2->3)]-beta-D-Gal-(1->4)-beta-D-Glc-(1<->1')-Cer; alpha-Neup5Ac-(2->3)-beta-D-Galp-(1->3)-beta-D-GalpNAc-(1->4)-[alpha-Neup5Ac-(2->8)-alpha-Neup5Ac-(2->8)-alpha-Neup5Ac-(2->3)]-beta-D-Galp-(1->4)-beta-D-Glcp-(1<->1')-Cer; cytidine 5'-monophosphate(2-) [PMID 10536037, 10742600, 11062056, 12668675, 17123352].